One subsystem of Haiman2020 - Pyruvate Kinase Regulatory Model of Erythrocyte Glycolysis (BioModels MODEL2012150002), a genome-scale metabolic model of an unnamed organism: 10 reactions.

1. pyk_R0-pep binding
   PYK (pyk_R0_c) + Phosphoenolpyruvate <-> PYK-pep complex  (cytosol)

2. pyk_R0_A-pep binding
   Phosphoenolpyruvate + PYK-adp complex <-> PYK-adp-pep complex  (cytosol)

3. pyk_R1-pep binding
   Phosphoenolpyruvate + PYK-fdp complex (pyk_R1_c) <-> PYK-pep-fdp complex (pyk_R1_P_c)  (cytosol)

4. pyk_R1_A-pep binding
   Phosphoenolpyruvate + PYK-adp-fdp complex (pyk_R1_A_c) <-> PYK-adp-pep-fdp complex (pyk_R1_AP_c)  (cytosol)

5. pyk_R2-pep binding
   Phosphoenolpyruvate + PYK-fdp complex (pyk_R2_c) <-> PYK-pep-fdp complex (pyk_R2_P_c)  (cytosol)

6. pyk_R2_A-pep binding
   Phosphoenolpyruvate + PYK-adp-fdp complex (pyk_R2_A_c) <-> PYK-adp-pep-fdp complex (pyk_R2_AP_c)  (cytosol)

7. pyk_R3-pep binding
   Phosphoenolpyruvate + PYK-fdp complex (pyk_R3_c) <-> PYK-pep-fdp complex (pyk_R3_P_c)  (cytosol)

8. pyk_R3_A-pep binding
   Phosphoenolpyruvate + PYK-adp-fdp complex (pyk_R3_A_c) <-> PYK-adp-pep-fdp complex (pyk_R3_AP_c)  (cytosol)

9. pyk_R4-pep binding
   Phosphoenolpyruvate + PYK-fdp complex (pyk_R4_c) <-> PYK-pep-fdp complex (pyk_R4_P_c)  (cytosol)

10. pyk_R4_A-pep binding
   Phosphoenolpyruvate + PYK-adp-fdp complex (pyk_R4_A_c) <-> PYK-adp-pep-fdp complex (pyk_R4_AP_c)  (cytosol)

Subsystem: PYK pep c binding